Caption: Action potentials transiting the vagus nerve synapse in the celiac ganglion, the origin of the splenic nerve. The splenic nerve controls lymphocytes in the spleen, which can produce acetylcholine that interacts with α7 nicotinic acetylcholine receptors expressed on cytokine producing macrophages. Intracellular signal transduction through this receptor inhibits the activity of NFκB to suppress cytokine production. Nerve stimulators can provide an identical signal to initiate the antiinflammatory pathway, an approach that reverse signs and symptoms in preclinical disease models of arthritis, inflammatory bowel disease, ischemia-reperfusion injury, heart failure, pancreatitis, sepsis, and other syndromes.
Paper: The Pulse of Inflammation: Heart Rate Variability, the Cholinergic Anti-Inflammatory Pathway, and Implications for Therapy. Jared M. Huston, et al. J Intern Med. ;269(1):45-53. PMC4527046, F1
Pathway figure: Action potentials transiting the vagus nerve synapse in the celiac ganglion, the origin of the splenic nerve
